A KEGG ortholog group

## Reactions catalysed
- Dolichyl phosphate D-mannose + G00145 <=> Dolichyl phosphate + G00146 (R05919)

## Pathways
- Glycosylphosphatidylinositol (GPI)-anchor biosynthesis (map00563)
- Metabolic pathways (map01100)

## Modules
- GPI-anchor biosynthesis, core oligosaccharide (M00065)

## Diseases
- PIGM-congenital disorder of glycosylation (H01127)
- Inherited glycosylphosphatidylinositol deficiencies (H01489)

## Functional classification
- KEGG Orthology (KO) > Brite Hierarchies > Protein families: metabolism > Glycosyltransferases
- Glycosyltransferases > GPI-anchor biosynthesis > Core oligosaccharide
- Glycosyltransferase reactions [br08203.html] > Mannosyltransferase reactions

This ortholog is GPI mannosyltransferase 1 subunit M.
KEGG ortholog K05284
Symbol: PIGM
EC: 2.4.1.-

## Genes in model organisms
- Homo sapiens (human): PIGM
- Mus musculus (house mouse): Pigm
- Drosophila melanogaster (fruit fly): PIG-M
- Caenorhabditis elegans (nematode): pigm-1
- Saccharomyces cerevisiae (budding yeast): GPI14
- Arabidopsis thaliana (thale cress): PNT1
- Rattus norvegicus (rat): Pigm
- Danio rerio (zebrafish): pigm
- Schizosaccharomyces pombe (fission yeast): gpi14
- Oryza sativa japonica (Japanese rice): 4333686

## Cross-references
- GO: 0000030
- CAZy: GT50

## References
- Maeda Y et al. PIG-M transfers the first mannose to glycosylphosphatidylinositol on the lumenal side of the ER. EMBO J 20:250-61 (2001) doi:10.1093/emboj/20.1.250
